Polychlorinated Biphenyls
Sus scrofa, Comparative Toxicogenomics Database, MeSH D011078

Polychlorinated Biphenyls results in increased expression of mRNA:
- PTGS2, VCAM1 (PMID 18155686)

Polychlorinated Biphenyls results in increased expression of protein:
- VCAM1 (PMID 18155686)

Interactions in context:
- alpha-Linolenic Acid inhibits the reaction [[Polychlorinated Biphenyls results in increased activity of PTGS2 protein] which results in increased chemical synthesis of Dinoprostone] (PMID 18155686)
- alpha-Linolenic Acid inhibits the reaction [Polychlorinated Biphenyls results in increased expression of PTGS2 mRNA] (PMID 18155686)
- alpha-Linolenic Acid inhibits the reaction [Polychlorinated Biphenyls results in increased expression of PTGS2 protein] (PMID 18155686)
- Linoleic Acid promotes the reaction [[Polychlorinated Biphenyls results in increased activity of PTGS2 protein] which results in increased chemical synthesis of Dinoprostone] (PMID 18155686)
- Linoleic Acid promotes the reaction [Polychlorinated Biphenyls results in increased expression of PTGS2 mRNA] (PMID 18155686)
- Linoleic Acid promotes the reaction [Polychlorinated Biphenyls results in increased expression of PTGS2 protein] (PMID 18155686)
- Polychlorinated Biphenyls promotes the reaction [[Linoleic Acid results in increased activity of PTGS2 protein] which results in increased chemical synthesis of Dinoprostone] (PMID 18155686)
- [Polychlorinated Biphenyls results in increased activity of PTGS2 protein] which results in increased chemical synthesis of Dinoprostone (PMID 18155686)
- Polychlorinated Biphenyls results in increased expression of and results in increased activity of PTGS2 protein (PMID 18155686)
- prolinedithiocarbamate inhibits the reaction [[Linoleic Acid co-treated with Polychlorinated Biphenyls] results in increased expression of PTGS2 mRNA] (PMID 18155686)
- prolinedithiocarbamate inhibits the reaction [Polychlorinated Biphenyls results in increased expression of PTGS2 mRNA] (PMID 18155686)
- alpha-Linolenic Acid inhibits the reaction [Polychlorinated Biphenyls results in increased expression of VCAM1 mRNA] (PMID 18155686)
- alpha-Linolenic Acid inhibits the reaction [Polychlorinated Biphenyls results in increased expression of VCAM1 protein] (PMID 18155686)
- [Linoleic Acid co-treated with Polychlorinated Biphenyls] results in increased expression of VCAM1 protein (PMID 18155686)
- Linoleic Acid promotes the reaction [Polychlorinated Biphenyls results in increased expression of VCAM1 mRNA] (PMID 18155686)
- prolinedithiocarbamate inhibits the reaction [Polychlorinated Biphenyls results in increased expression of VCAM1 mRNA] (PMID 18155686)
